RHEA:15625: cobalt-precorrin-6A reductase

Enzyme classification: EC 1.3.1.106, cobalt-precorrin-6A reductase
Equation: Co-precorrin-6B + NAD(+) = Co-precorrin-6A + NADH + H(+)
Left side:
- Co-precorrin-6B [cobalt-precorrin-6B(7−)]: CHEBI:72780; formula C44H47CoN4O16, charge -7; SMILES C[C@]1(CC(=O)[O-])C(CCC(=O)[O-])=C2C[C@@]3(C)C(CC(=O)[O-])=C(CCC(=O)[O-])C4=[N+]3[Co-2]35N6C(=CC1=[N+]23)[C@@H](CCC(=O)[O-])[C@](C)(CC(=O)[O-])[C@]6(C)[C@H]1[C@H](CC(=O)[O-])[C@@](C)(CCC(=O)[O-])C(=[N+]15)C4
- NAD(+) [NAD(1−)]: CHEBI:57540; formula C21H26N7O14P2, charge -1; SMILES NC(=O)c1ccc[n+]([C@@H]2O[C@H](COP(=O)([O-])OP(=O)([O-])OC[C@H]3O[C@@H](n4cnc5c(N)ncnc54)[C@H](O)[C@@H]3O)[C@@H](O)[C@H]2O)c1
Right side:
- Co-precorrin-6A [cobalt-precorrin-6A(7−)]: CHEBI:60064; formula C44H45CoN4O16, charge -7; SMILES C[C@]1(CC(=O)[O-])C(CCC(=O)[O-])=C2C[C@@]3(C)C(CC(=O)[O-])=C(CCC(=O)[O-])C4=[N+]3[Co-2]35N6C(=CC1=[N+]23)[C@@H](CCC(=O)[O-])[C@](C)(CC(=O)[O-])[C@]6(C)C1=C(CC(=O)[O-])[C@@](C)(CCC(=O)[O-])C(=[N+]15)C4
- NADH [NADH(2−)]: CHEBI:57945; formula C21H27N7O14P2, charge -2; SMILES NC(=O)C1=CN([C@@H]2O[C@H](COP(=O)([O-])OP(=O)([O-])OC[C@H]3O[C@@H](n4cnc5c(N)ncnc54)[C@H](O)[C@@H]3O)[C@@H](O)[C@H]2O)C=CC1
- H(+) [hydron]: CHEBI:15378; formula H, charge 1; SMILES [H+]
Reaction SMILES (left to right): [H][C@]12[C@H](CC(=O)[O-])[C@@](C)(CCC(=O)[O-])C3=[N+]1[Co-2]14N5/C(=C\C6=[N+]1C(=C(CCC(=O)[O-])[C@]6(C)CC(=O)[O-])C[C@@]1(C)C(CC(=O)[O-])=C(CCC(=O)[O-])C(=[N+]14)C3)[C@@H](CCC(=O)[O-])[C@](C)(CC(=O)[O-])[C@@]52C.NC(=O)C1=CC=C[N+]([C@@H]2O[C@H](COP(=O)([O-])OP(=O)([O-])OC[C@H]3O[C@@H](N4C=NC5=C4N=CN=C5N)[C@H](O)[C@@H]3O)[C@@H](O)[C@H]2O)=C1>>C[C@]1(CC(=O)[O-])C(CCC(=O)[O-])=C2C[C@@]3(C)C(CC(=O)[O-])=C(CCC(=O)[O-])C4=[N+]3[Co-2]35N6/C(=C\C1=[N+]23)[C@@H](CCC(=O)[O-])[C@](C)(CC(=O)[O-])[C@]6(C)C1=C(CC(=O)[O-])[C@@](C)(CCC(=O)[O-])C(=[N+]15)C4.NC(=O)C1=CN([C@@H]2O[C@H](COP(=O)([O-])OP(=O)([O-])OC[C@H]3O[C@@H](N4C=NC5=C4N=CN=C5N)[C@H](O)[C@@H]3O)[C@@H](O)[C@H]2O)C=CC1.[H+]
Status: approved, chemically balanced.
Cross-references: MetaCyc RXN-8765; KEGG R05812

Enzymes curated in Swiss-Prot (6 proteins, 6 organisms):
- Priestia megaterium (Bacillus megaterium): cbiJ, Cobalt-precorrin-6A reductase (O87691; experimental; PMID:23922391)
- Methanocaldococcus jannaschii (strain ATCC 43067 / DSM 2661 / JAL-1 / JCM 10045 / NBRC 100440) (Methanococcus jannaschii): cbiJ, Cobalt-precorrin-6A reductase (Q57972)
- Methanococcus maripaludis (Methanococcus deltae): cbiJ, Cobalt-precorrin-6A reductase (Q977V1)
- Methanothermobacter thermautotrophicus (strain ATCC 29096 / DSM 1053 / JCM 10044 / NBRC 100330 / Delta H) (Methanobacterium thermoautotrophicum): cbiJ, Cobalt-precorrin-6A reductase (O27083)
- Salmonella typhimurium (strain LT2 / SGSC1412 / ATCC 700720): cbiJ, Cobalt-precorrin-6A reductase (Q05591)
- Synechocystis sp. (strain ATCC 27184 / PCC 6803 / Kazusa): cbiJ, Cobalt-precorrin-6A reductase (P72711)

Literature: PMID:23922391, PMID:16243778
